B-Cell Translocation Gene 2 Upregulation Is Associated with Favorable Prognosis in Lung Adenocarcinoma and Prolonged Patient Survival
B-Cell Translocation Gene 2 Upregulation Is Associated with Favorable Prognosis in Lung Adenocarcinoma and Prolonged Patient Survival. Junting Liang, et al. J Oncol. 2022;2022:1892459. PMC9492418, F6

PPI network and MCODE components identified related to upregulated genes. (a) PPI network of proteins. (b) MCODE5 was selected from the PPI network. Genes involved in the signaling pathway of NF-κB are colored in yellow.

Candidate Homo sapiens genes, from OCR of the figure and alias matching: PSMC5, RELB, NFKBIA, CNOT3, R3HDM2, IGF2BP2, PRRC2B
